# MalR regulon

Organism: Erythrobacter litoralis HTCC2594
Source: RegPrecise 3
Regulator type: Transcription factor
Size: 3 genes in 2 operons
Method: comparative genomics reconstruction; positions are relative to the first gene's start codon

Regulated operons:
Operon malT-amy
  Site: CATCACATTCGTATGCGTCT at -103 (score 5.7)
  malT (ELI_03150): Predicted maltose transporter MalT
  amy (ELI_03145): 1,4-alpha-glucan branching enzyme (EC 2.4.1.18)
Operon malR
  Site: GATCGTATACGTATGTTTGT at -149 (score 5.6)
  malR (ELI_03155): Transcriptional regulator of maltose utilization, LacI family

Biological process: Maltose utilization
Effector: Maltose
Regulator family: LacI
Regulator locus tag: ELI_03155
Regulog: MalR - Sphingomonadales
